Type: chemical
Organism: Homo sapiens

Targets:
- [this chemical] down-regulates AURKA by chemical inhibition. PMID 21159646
- [this chemical] down-regulates FLT3 by chemical inhibition. PMID 21159646
- [this chemical] down-regulates JNK (protein family) by chemical inhibition. PMID 11717429
- [this chemical] down-regulates MAPK10 by chemical inhibition. PMID 11717429, PMID 15071501
- [this chemical] down-regulates MAPK8 by chemical inhibition. PMID 11717429
- [this chemical] down-regulates MAPK9 by chemical inhibition. PMID 11717429
- [this chemical] down-regulates NTRK1 by chemical inhibition. PMID 21159646

Regulator: anthra[1,9-cd]pyrazol-6(2H)-one
Identifier: CHEBI:90695